SLC26A8
Organism: Homo sapiens
Identifier: Q96RN1
Protein name: Testis anion transporter 1

Regulation collected from pathway and interaction resources:
- AR (Androgen receptor) regulates transcription of SLC26A8 [HTRIdb; PMID 20610535]
- FOXP3 (Forkhead box protein P3) regulates transcription of SLC26A8 [HTRIdb; PMID 20554955]
- Binding partners, no direction known: RACGAP1 [HPRD, Lit-BM-17; PMID 11278976]

Intercellular roles and location: cell surface, receptor, transmembrane, transporter